Reaction: H2O + GlcNAc-beta1->3GalNAc-alpha1-pNP <-> p-Nitrophenol + GlcNAc-beta1->3GalNAc (SABIO-RK)

Bifidobacterium bifidum: endo-alpha-N-acetylgalactosaminidase (EC 3.2.1.97), nagBb (G5ELM1). Source: α-N-acetylgalactosaminidase from infant-associated bifidobacteria belonging to novel glycoside hydrolase family 129 is implicated in alternative mucin degradation pathway (PMID 22090027).
  GlcNAc-beta1->3GalNAc-alpha1-pNP + H2O => GlcNAc-beta1->3GalNAc + p-Nitrophenol
  values for wildtype C-terminal His6-tagged, 37.0 °C: kcat/Km(GlcNAc-beta1->3GalNAc-alpha1-pNP) 30 M^-1 s^-1